1,2,4-triazole
organism not stated, Comparative Toxicogenomics Database, MeSH C045575

1,2,4-triazole analog results in decreased activity of protein:
- ACHE (PMID 30368973)
